Organism: Cupriavidus necator (strain ATCC 17699 / DSM 428 / KCTC 22496 / NCIMB 10442 / H16 / Stanier 337) (Ralstonia eutropha)

Sub-pathway: UDP from UMP (UMPK route)
Step 1 of 1: Uridylate kinase, gene pyrH (H16_A2053), UniProt Q0KA18, EC 2.7.4.22
  UMP + ATP = UDP + ADP [RHEA:24400]
  Regulation: Inhibited by UTP.
  Location: Cytoplasm
  Evidence for the pathway: by sequence model

Sub-pathway: CTP from UDP
Step 2 of 2: CTP synthase, gene pyrG (H16_A1185), UniProt Q0KCE5, EC 6.3.4.2
  UTP + L-glutamine + ATP + H2O = CTP + L-glutamate + ADP + phosphate + 2 H(+) [RHEA:26426]
  L-glutamine + H2O = L-glutamate + NH4(+) [RHEA:15889]
  UTP + NH4(+) + ATP = CTP + ADP + phosphate + 2 H(+) [RHEA:16597]
  Regulation: Allosterically activated by GTP, when glutamine is the substrate; GTP has no effect on the reaction when ammonia is the substrate. The allosteric effector GTP functions by stabilizing the protein conformation that binds the tetrahedral intermediate(s) formed during glutamine hydrolysis. Inhibited by the product CTP, via allosteric rather than competitive inhibition.
  Evidence for the pathway: by sequence model

Pathway: CTP biosynthesis via de novo pathway (pyrimidine metabolism) in Cupriavidus necator (strain ATCC 17699 / DSM 428 / KCTC 22496 / NCIMB 10442 / H16 / Stanier 337) (Ralstonia eutropha).
